Schematic diagram illustrating the dual role of PP2A complex
Deregulation of the phosphatase, PP2A is a common event in breast cancer, predicting sensitivity to FTY720. Shawn Baldacchino, et al. EPMA J. 2014;5(1):3-3. PMC3913630, F3

Schematic diagram illustrating the dual role of PP2A complex. PP2A complex attenuates the proliferative signals transduced via the AKT/mTOR pathway. Activation of PP2A is dependent on ER-induced BRCA1 expression. Attenuation mechanism following (A) haploinsufficiency or loss of function of ER or BRCA1 or (B) increased expression of the inhibitory regulatory subunit, alpha4. Alpha4 sequestrated the PP2A complex, maintaining AKT/mTOR signals and shifts the specificity of the PP2A-alpha4 complex towards pro-survival signals, via dephosphorylation of p53.

Possible Homo sapiens genes, matched automatically to the figure's text: AKT2, TP53, IGF1, BRCA1, AKT3, AKT1
